Pathway: glycerophospholipid metabolism
Organism: Sulfolobus acidocaldarius (strain ATCC 33909 / DSM 639 / JCM 8929 / NBRC 15157 / NCIMB 11770)

Class: Membrane lipid metabolism

Member: Geranylgeranylglyceryl phosphate synthase, gene Saci_0728, UniProt Q4JAS3, EC 2.5.1.41
  sn-glycerol 1-phosphate + (2E,6E,10E)-geranylgeranyl diphosphate = sn-3-O-(geranylgeranyl)glycerol 1-phosphate + diphosphate [RHEA:23404]
  Cofactors: Mg(2+)
  Location: Cytoplasm
  Evidence for the pathway: by sequence model
Member: Digeranylgeranylglycerophospholipid reductase, gene Saci_0986, UniProt Q4JA33, EC 1.3.-.-
  a 2,3-bis-O-(geranylgeranyl)-sn-glycerol 1-phospholipid + 8 AH2 => a 2,3-bis-O-phytanyl-sn-glycerol 1-phospholipid + 8 A [RHEA:64376] PMID:18375567, PMID:24954619
  2,3-bis-O-(geranylgeranyl)-sn-glycerol 1-phosphate + 8 AH2 => 2,3-bis-O-(phytanyl)-sn-glycerol 1-phosphate + 8 A [RHEA:64368] PMID:18375567
  sn-3-O-(geranylgeranyl)glycerol 1-phosphate + 4 AH2 => sn-3-O-phytanylglycerol 1-phosphate + 4 A [RHEA:64388] PMID:18375567
  (2E,6E,10E)-geranylgeranyl diphosphate + 3 AH2 => phytyl diphosphate + 3 A [RHEA:64380] PMID:18375567, PMID:24954619
  Cofactors: FAD
  Evidence for the pathway: curator inference (PMID:18375567)
Member: Digeranylgeranylglyceryl phosphate synthase, gene Saci_1565, UniProt Q4J8K2, EC 2.5.1.42
  sn-3-O-(geranylgeranyl)glycerol 1-phosphate + (2E,6E,10E)-geranylgeranyl diphosphate = 2,3-bis-O-(geranylgeranyl)-sn-glycerol 1-phosphate + diphosphate [RHEA:18109]
  Cofactors: Mg(2+)
  Location: Cell membrane; Multi-pass membrane protein
  Evidence for the pathway: by sequence model
Member: CDP-archaeol synthase, gene carS (Saci_0897), UniProt Q4JAC0, EC 2.7.7.67
  2,3-bis-O-(geranylgeranyl)-sn-glycerol 1-phosphate + CTP + H(+) = CDP-2,3-bis-O-(geranylgeranyl)-sn-glycerol + diphosphate [RHEA:25690]
  Cofactors: Mg(2+)
  Location: Cell membrane; Multi-pass membrane protein
  Evidence for the pathway: by sequence model
Member: Glycerol-1-phosphate dehydrogenase [NAD(P)+], gene egsA (Saci_0640), UniProt Q4JB01, EC 1.1.1.261
  sn-glycerol 1-phosphate + NAD(+) = dihydroxyacetone phosphate + NADH + H(+) [RHEA:21412]
  sn-glycerol 1-phosphate + NADP(+) = dihydroxyacetone phosphate + NADPH + H(+) [RHEA:21416]
  Cofactors: Zn(2+)
  Location: Cytoplasm
  Evidence for the pathway: by sequence model
